CD27 (CD27 molecule)
Signalling relations curated in SPIKE. Organism: Homo sapiens.

Upstream: CD70 activates (+) CD27 by physical interaction [Nagumo 1998, PMID 9862673]
Interacts with: TRAF5 (IP) [PMID 16189514]; TRAF2 (IP) [PMID 9692890, 16713569]; SIVA1 (Y2H) [PMID 9177220]